Organism: Escherichia coli K-12 MG1655
EC: 2.-.-.-
General function: regulation of cell shape
Specific function: Responsible, at least in part, for anchoring of the major outer membrane lipoprotein (Lpp, also known as the Braun lipoprotein) to the peptidoglycan via a meso-diaminopimelyl-L-Lys- bond on the terminal residue of Lpp.

Pathways:
Cationic antimicrobial peptide (CAMP) resistance (eco01503)

Gene Ontology:
Function: cell wall organization; cysteine-type carboxypeptidase activity; Gram-negative-bacterium-type cell wall biogenesis; peptidoglycan L,D-transpeptidase activity; peptidoglycan-protein cross-linking; periplasmic space; proteolysis; regulation of cell shape; transferase activity, transferring amino-acyl groups; transferase activity, transferring glycosyl groups

Protein: Probable L,D-transpeptidase YcfS (ycfS, b1113, UniProt P75954)